Reaction: Phosphoenolpyruvate + H2O + N-Pentanoylmannosamine <-> Phosphate + N-Pentanoylneuraminate (SABIO-RK)

Campylobacter jejuni: N-acetylneuraminate synthase (EC 2.5.1.56), neuB1 (Q7BC51). Source: Characterization of N-acetylneuraminic acid synthase isoenzyme 1 from Campylobacter jejuni (PMID 15200387).
  - Phosphoenolpyruvate + H2O + N-Pentanoylmannosamine => N-Pentanoylneuraminate + Phosphate; pH 8, 37 °C; concentration(Phosphoenolpyruvate) 0.0125 M, kcat/Km(N-Pentanoylmannosamine) 0.4333 M^-1 s^-1, Km(N-Pentanoylmannosamine) 0.0311 M, concentration(N-Pentanoylmannosamine) 0.0125 M, kcat 0.01333 s^-1